NPY4R2 (Homo sapiens): relations recorded in Comparative Toxicogenomics Database

NPY4R2 is affected by Licochalcone B [PMID 33647349]; N(alpha)-methyl-L-tryptophan [PMID 31054353].